1,4-dihydroxy-2-naphthoate biosynthesis in Salmonella arizonae (strain ATCC BAA-731 / CDC346-86 / RSK2980)

Class: Quinol/quinone metabolism

Sub-pathway: 1,4-dihydroxy-2-naphthoate from chorismate
Step 2 of 7: 2-succinyl-5-enolpyruvyl-6-hydroxy-3-cyclohexene-1-carboxylate synthase, gene menD (SARI_00590), UniProt A9MJB6, EC 2.2.1.9
  isochorismate + 2-oxoglutarate + H(+) = 5-enolpyruvoyl-6-hydroxy-2-succinyl-cyclohex-3-ene-1-carboxylate + CO2 [RHEA:25593]
  Cofactors: Mg(2+), Mn(2+), thiamine diphosphate
  Function: Catalyzes the thiamine diphosphate-dependent decarboxylation of 2-oxoglutarate and the subsequent addition of the resulting succinic semialdehyde-thiamine pyrophosphate anion to isochorismate to yield 2-succinyl-5-enolpyruvyl-6-hydroxy-3-cyclohexene-1-carboxylate (SEPHCHC).
  Evidence for the pathway: by sequence model
Step 3 of 7: 2-succinyl-6-hydroxy-2,4-cyclohexadiene-1-carboxylate synthase, gene menH (SARI_00591), UniProt A9MJB7, EC 4.2.99.20
  5-enolpyruvoyl-6-hydroxy-2-succinyl-cyclohex-3-ene-1-carboxylate = (1R,6R)-6-hydroxy-2-succinyl-cyclohexa-2,4-diene-1-carboxylate + pyruvate [RHEA:25597]
  Function: Catalyzes a proton abstraction reaction that results in 2,5-elimination of pyruvate from 2-succinyl-5-enolpyruvyl-6-hydroxy-3-cyclohexene-1-carboxylate (SEPHCHC) and the formation of 2-succinyl-6-hydroxy-2,4-cyclohexadiene-1-carboxylate (SHCHC).
  Evidence for the pathway: by sequence model
Step 4 of 7: o-succinylbenzoate synthase, gene menC (SARI_00593), UniProt A9MJB9, EC 4.2.1.113
  (1R,6R)-6-hydroxy-2-succinyl-cyclohexa-2,4-diene-1-carboxylate = 2-succinylbenzoate + H2O [RHEA:10196]
  Cofactors: a divalent metal cation
  Function: Converts 2-succinyl-6-hydroxy-2,4-cyclohexadiene-1-carboxylate (SHCHC) to 2-succinylbenzoate (OSB).
  Evidence for the pathway: by sequence model
